Organism: Homo sapiens

Regulation collected from pathway and interaction resources:
- [this gene product] ([this gene product]) acts on [this gene product] [CellChatDB; PMID 32694982, 35253643]
- PCDHA10 (Protocadherin alpha-10) activates [this gene product] [SIGNOR; PMID 16697637]
- PCDHA2 (Protocadherin alpha-2) activates [this gene product] [SIGNOR; PMID 16697637]
- SIGLEC8 (Sialic acid-binding Ig-like lectin 8) acts on [this gene product] [Cellinker; PMID 32589946]
- AR (Androgen receptor) regulates transcription of [this gene product] [HTRIdb; PMID 20610535]

Intercellular roles and location: adhesion, cell adhesion, cell surface, cell surface ligand, intracellular, plasma membrane, plasma membrane transmembrane, receptor, transmembrane

Target: PCDHGA7
Identifier: Q9Y5G6
Protein name: Protocadherin gamma-A7